L-asparagine biosynthesis in Escherichia coli O6:K15:H31 (strain 536 / UPEC)

Class: Amino-acid biosynthesis

Sub-pathway: L-asparagine from L-aspartate (ammonia route)
Step 1 of 1: Aspartate--ammonia ligase, gene asnA (ECP_3943), UniProt Q0TAW5, EC 6.3.1.1
  L-aspartate + NH4(+) + ATP = L-asparagine + AMP + diphosphate + H(+) [RHEA:11372]
  Location: Cytoplasm
  Evidence for the pathway: by sequence model
